Receptor: Npr3
Organism: Rattus norvegicus
Protein name: Atrial natriuretic peptide receptor 3

Ligands in cell-cell communication lists:
1. Nppa (Natriuretic peptides A): listed by ConnectomeDB2025; inferred from the human pair; PMID 11533490, 2169733
2. Nppb (Natriuretic peptides B): listed by ConnectomeDB2025; PMID 11533490, 1309330, 7901875
3. Nppc (C-type natriuretic peptide): listed by ConnectomeDB2025; inferred from the human pair; PMID 11533490, 1309330
4. Ostn (Osteocrin): listed by ConnectomeDB2025; inferred from the human pair; PMID 17951249
5. Vip (VIP peptides): listed by ConnectomeDB2025; inferred from the human pair; PMID 16723209